SH3BP2 (SH3 domain binding protein 2)
Gallus gallus, PhosphoSitePlus regulatory sites

Protein type: Adaptor/scaffold
UniProt: F1ND54

Modified sites with a known effect (1):
- Y426 phosphorylation: NDDSDDDyEKVELPT | function: molecular association, regulation | protein binding: VAV3 (induced) | note: Rac1 activation | PMID 24406398
